thraa (ZFIN:ZDB-GENE-990415-263)
GO-CAM causal activity model. Organism: Danio rerio.

Annotated activities:
- thraa acts causally upstream of or within regulation of DNA-templated transcription [PMID 17583703]
- thraa acts causally upstream of or within response to hormone [PMID 17418841]
- thraa acts causally upstream of or within thyroid hormone receptor signaling pathway [PMID 26802880]
- thraa acts causally upstream of or within neural crest cell development [PMID 23165295]
- thraa acts causally upstream of or within ventricular system development [PMID 26802880]
- thraa has nuclear receptor activity [PMID 17583703]